octadecanoyl-CoA (cpd16825) in ModelSEED biochemistry

Formed in:
- ATP + CoA + H+ + ocdca <=> PPi + AMP + octadecanoyl-CoA (rxn12923)
- CoA + stearoyl-ACP <=> ACP + octadecanoyl-CoA (rxn12936)
- NADPH + H+ + trans-2-C18-CoA <=> NADP + octadecanoyl-CoA (rxn13101)
Consumed in:
- H+ + Malonyl-CoA + octadecanoyl-CoA <=> CoA + CO2 + 3-keto-C20-CoA (rxn12903)
- O2 + 2 H+ + octadecanoyl-CoA <=> 2 H2O + octadecanoyl-9-ene-CoA (rxn13043)
- 0.18873 Palmitoyl-CoA + 0.02997 Lauroyl-CoA + 0.053571 Myristoyl-CoA + 0.031552 Decanoyl-CoA + 0.47654 hexadecanoyl-9-ene-CoA + 0.12368 octadecanoyl-9-ene-CoA + 0.077912 octadecanoyl-CoA + 0.018042 tetradecanoyl-9-ene-CoA <=> CoA + acyl-acid (rxn13048)
- 0.15423 Palmitoyl-CoA + 0.008277 Lauroyl-CoA + 0.019114 Myristoyl-CoA + 0.00829 Decanoyl-CoA + 0.60495 hexadecanoyl-9-ene-CoA + 0.1619 octadecanoyl-9-ene-CoA + 0.037531 octadecanoyl-CoA + 0.005707 tetradecanoyl-9-ene-CoA <=> Acyl-CoA (rxn13049)
- O2 + octadecanoyl-CoA <=> H2O2 + trans-2-C18-CoA (rxn13057)
- octadecanoyl-CoA + 1,2-Diacyl-sn-glycerol (1-hexadecanoyl,2-(11Z)-octadecenoyl, 16:0/18:1(11Z)) <=> CoA + Triacylglycerol (16:0/18:1(11Z)/18:0) (rxn34800)
- octadecanoyl-CoA + 1,2-Diacyl-sn-glycerol (1-hexadecanoyl,2-(9Z)-octadecenoyl, 16:0/18:1(9Z)) <=> CoA + Triacylglycerol (16:0/18:1(9Z)/18:0) (rxn34806)
- octadecanoyl-CoA + 1,2-Diacyl-sn-glycerol (1-octadecanoyl,2-(9Z)-octadecenoyl, 18:0/18:1(9Z)) <=> CoA + Triacylglycerol (18:0/18:1(9Z)/18:0) (rxn34812)
- octadecanoyl-CoA + 1,2-Diacyl-sn-glycerol (1,2-di-(11Z)-octadecenoyl, 18:1(11Z)/18:1(11Z)) <=> CoA + Triacylglycerol (18:1(11Z)/18:1(11Z)/18:0) (rxn34818)
- octadecanoyl-CoA + 1,2-Diacyl-sn-glycerol (1-(11Z)-octadecenoyl,2-(9Z)-octadecenoyl, 18:1(11Z)/18:1(9Z)) <=> CoA + Triacylglycerol (18:1(11Z)/18:1(9Z)/18:0) (rxn34824)
- octadecanoyl-CoA + 1,2-Diacyl-sn-glycerol (1-(9Z)-octadecenoyl,2-(11Z)-octadecenoyl, 18:1(9Z)/18:1(11Z)) <=> CoA + Triacylglycerol (18:1(9Z)/18:1(11Z)/18:0) (rxn34830)
- octadecanoyl-CoA + 1,2-Diacyl-sn-glycerol (1,2-di-(9Z)-octadecenoyl, 18:1(9Z)/18:1(9Z)) <=> CoA + Triacylglycerol (18:1(9Z)/18:1(9Z)/18:0) (rxn34836)
- Glycerol-3-phosphate + octadecanoyl-CoA <=> CoA + 1-octadecanoyl-sn-glycerol 3-phosphate (rxn34958)